Organism: Homo sapiens

Regulation collected from pathway and interaction resources:
- Signalling regulators without a cited paper, each acts on [this gene product]: NRBP1 [PhosphoPoint]
- AR (Androgen receptor) regulates transcription of [this gene product] [HTRIdb; PMID 20610535]
- FOXP3 (Forkhead box protein P3) regulates transcription of [this gene product] [HTRIdb; PMID 20554955]
- Binding partners, no direction known: PAK1 [SPIKE; PMID 20936779]

Intercellular roles and location: intracellular

Target: MYNN
Identifier: Q9NPC7
Protein name: Myoneurin